Pathway figure: Model showing the role for Bmi1 in the DNA damage response pathway
Paper: BMI1 Is Recruited to DNA Breaks and Contributes to DNA Damage-Induced H2A Ubiquitination and Repair   . Vasudeva Ginjala, et al. Mol Cell Biol. 2011 May;31(10):1972-1982. PMC3133356, Fig. 7
Automatic matches of the figure's words to Homo sapiens gene names (unchecked): ATR, SSB, ATM, H2AX, RNF8, BRCA1, BMI1

Caption: Model showing the role for Bmi1 in the DNA damage response pathway. See the text for details.
